An enzyme

Reaction
  ATP + D-fructose = ADP + D-fructose 6-phosphate

Reactions in KEGG
  ATP + D-Fructose <=> ADP + D-Fructose 6-phosphate (R00760)
  ATP + D-Fructose <=> ADP + beta-D-Fructose 6-phosphate (R00867)
  ATP + beta-D-Fructose <=> ADP + beta-D-Fructose 6-phosphate (R03920)

Substrates
  ATP; D-fructose

Products
  ADP; D-fructose 6-phosphate

Pathways
  Fructose and mannose metabolism (map00051)
  Starch and sucrose metabolism (map00500)
  Amino sugar and nucleotide sugar metabolism (map00520)
  Metabolic pathways (map01100)
  Biosynthesis of secondary metabolites (map01110)

This enzyme is fructokinase.
EC 2.7.1.4
Class: Transferases > Transferring phosphorus-containing groups > Phosphotransferases with an alcohol group as acceptor
Systematic name: ATP:D-fructose 6-phosphotransferase
Also called: fructokinase (phosphorylating); D-fructokinase; D-fructose(D-mannose)kinase

Orthologs
  fructokinase (scrK, K00847): Arabidopsis AT1G06020, AT1G06030, AT1G50390, AT1G66430, AT2G31390, AT3G59480, AT4G10260, AT5G51830; E. coli mak

History
  EC 2.7.1.4 created 1961

References
  BUEDING E and MACKINNON JA. Hexokinases of Schistosoma mansoni. J Biol Chem 215:495-506 (1955) PMID:13242546
  MEDINA A and SOLS A. A specific fructokinase in peas. Biochim Biophys Acta 19:378-9 (1956) PMID:13315288
